Regulator: TEK (TEK receptor tyrosine kinase)
Species: Homo sapiens
Database: CollecTRI2
Regulator class: other regulator or complex
Content: signed links from curated resources and from text mining of abstracts (ExTRI2); counts in brackets are statements of an increase or a decrease

Activated targets (4):
- MYH2 (myosin heavy chain 2): SIGNOR (2 up, 0 down); PMID 26042050
- MYH1 (myosin heavy chain 1): SIGNOR (2 up, 0 down); PMID 26042050
- MYOG (myogenin): SIGNOR (2 up, 0 down); PMID 26042050
- MYOD1 (myogenic differentiation 1): SIGNOR (2 up, 0 down); PMID 26042050
